Pentose phosphate pathway in Marinobacter nauticus (strain ATCC 700491 / DSM 11845 / VT8) (Marinobacter aquaeolei)

Class: Carbohydrate degradation

Sub-pathway: D-ribose 5-phosphate from D-ribulose 5-phosphate (non-oxidative stage)
Step 1 of 1: Ribose-5-phosphate isomerase A, gene rpiA (Maqu_3437), UniProt A1U689, EC 5.3.1.6
  aldehydo-D-ribose 5-phosphate = D-ribulose 5-phosphate [RHEA:14657]
  Evidence for the pathway: by sequence model

Sub-pathway: D-glyceraldehyde 3-phosphate and beta-D-fructose 6-phosphate from D-ribose 5-phosphate and D-xylulose 5-phosphate (non-oxidative stage)
Step 2 of 3: Transaldolase, gene tal (Maqu_1919), UniProt A1U1Y1, EC 2.2.1.2
  D-sedoheptulose 7-phosphate + D-glyceraldehyde 3-phosphate = D-erythrose 4-phosphate + beta-D-fructose 6-phosphate [RHEA:17053]
  Location: Cytoplasm
  Function: Transaldolase involved in the non-oxidative phase in the pentose phosphate pathway. Catalyzes the reversible conversion of sedoheptulose-7-phosphate and D-glyceraldehyde 3-phosphate into erythrose-4-phosphate and beta-D-fructose 6-phosphate. Transaldolase is important for the balance of metabolites in the pentose-phosphate pathway.
  Evidence for the pathway: by sequence model
